# Lrrtm1
Organism: Mus musculus
Protein name: Leucine-rich repeat transmembrane neuronal protein 1

Ligands in cell-cell communication lists:
- Nrxn1 (Neurexin-1): listed by CellChatDB v2, ConnectomeDB2025; NRXN signalling; cell-cell contact; inferred from the human pair; PMID 20519524, 20064387, 20064388
- Nrxn2 (Neurexin-2): listed by CellChatDB v2; NRXN signalling; cell-cell contact; PMID 20519524, 20064387, 20064388
- Nrxn3 (Neurexin-3): listed by CellChatDB v2; NRXN signalling; cell-cell contact; PMID 20519524, 20064387, 20064388